# PMI2934 regulon

Organism: Proteus mirabilis HI4320
Source: RegPrecise 3
Regulator type: Transcription factor
Regulation mode: repressor
Size: 8 genes in 1 operons
Method: comparative genomics reconstruction; positions are relative to the first gene's start codon

Regulated operons:
- PMI2941-PMI2940-PMI2939-PMI2938-PMI2937-PMI2936-PMI2935-PMI2934. Site: TTGCTAACTCGAAGTAGCAA at -56 (score 6.7). Genes: PMI2941: Predicted carbohydrate kinase; PMI2940: Hypothetical protein; PMI2939: Hypothetical protein; PMI2938: Hypothetical protein; PMI2937: Hypothetical protein; PMI2936: Putative reductase; PMI2935: Hypothetical protein; PMI2934: LacI-family transcriptional regulator.

Biological process: Sugar utilization
Regulator family: LacI
Regulator locus tag: PMI2934
Regulog: PMI2934 - Enterobacteriales
